Source: MetaCyc pathway diagram

Processes:
1. H2O + a phosphatidylcholine => a 1,2-diacyl-sn-glycerol + H+ + phosphocholine
   catalysed by: non-specific phospholipase C4 [plasma membrane]; PC-PLC; non-specific phospholipase C5
2. H2O + a 1-phosphatidyl-1D-myo-inositol 4,5-bisphosphate => H+ + Ins(1,4,5)P3 + a 1,2-diacyl-sn-glycerol
   catalysed by: AtPLC1; phospholipase C ε1; phospholipase Cγ2 (needs or is activated by Ca2+); phosphatidylinositol 4,5-bisphosphate lipase C [multifunctional] [plasma membrane] (needs or is activated by Ca2+ [plasma membrane], Mg2+ [plasma membrane]) (inhibited by Mn2+ [plasma membrane]); AtPLC2; phospholipase Cβ2 (needs or is activated by Ca2+); phospholipase Cδ1 (needs or is activated by Ca2+)
3. H2O + a phosphatidylcholine => a 2-acyl-sn-glycero-3-phosphocholine + a fatty acid + H+
   catalysed by: DAD1; PLA1; acylhydrolase
4. H2O + a phosphatidylcholine => H+ + a fatty acid + a 1-acyl-sn-glycero-3-phosphocholine
   catalysed by: PLA2 [extracellular region]; PLA2 (needs or is activated by Ca2+) (inhibited by nordihydroguaiaretate, 5,8,11,14-icosatetraynoate); cPLA2 [cytoplasm]; PLA2
5. a phosphatidylcholine + H2O => a 1,2-diacyl-sn-glycerol 3-phosphate + H+ + choline
   catalysed by: phospholipase D; PLD (needs or is activated by a 1-phosphatidyl-1D-myo-inositol 4,5-bisphosphate); PLD; PLD (needs or is activated by a 1-phosphatidyl-1D-myo-inositol 4,5-bisphosphate, an L-1-phosphatidylethanolamine, Ca2+) (inhibited by a neomycin); PLD (needs or is activated by Ca2+ [membrane], a 1-phosphatidyl-1D-myo-inositol 4,5-bisphosphate [membrane], oleate [membrane]); hPLD1 [membrane]; phospholipase D (needs or is activated by Ca2+, a 1-phosphatidyl-1D-myo-inositol 4,5-bisphosphate, an L-1-phosphatidylethanolamine) (inhibited by a neomycin)

This is the pathway phospholipases

Identifier: LIPASYN-PWY
